Pathway figure: Schematic diagram illustrating the theory in the current study
Paper: Transplantation of Wnt5a-modified NSCs promotes tissue repair and locomotor functional recovery after spinal cord injury. Xiang Li, et al. Exp Mol Med. 2020 Dec;52(12):2020-2033. PMC8080632, F8
Candidate Homo sapiens genes, from OCR of the figure and alias matching: RHOA, WNT5A, NEUROD2

Caption: Wnt5a-transfected NSCs were injected into the injury site to assess the therapeutic effect of Wnt5a-modified NSC transplantation on functional recovery. miRNA200b-3p plays a critical role in Wnt5a promoting neurogenesis and suppressing the RhoA/Rock1 signaling pathway.
